Ortholog: raffinose synthase
KEGG ortholog K06617
EC: 2.4.1.82

Reactions catalysed:
- alpha-D-Galactosyl-(1->3)-1D-myo-inositol + Sucrose <=> myo-Inositol + Raffinose (R02411)
- Galactinol + Sucrose <=> myo-Inositol + Raffinose (R06071)

Pathways:
- Galactose metabolism (map00052)
- Metabolic pathways (map01100)

Functional classification:
- Enzymes > 2. Transferases > 2.4  Glycosyltransferases > 2.4.1  Hexosyltransferases > 2.4.1.82  galactinol---sucrose galactosyltransferase
- Glycosyltransferase reactions [br08203.html] > Galactosyltransferase reactions

Genes in model organisms:
- Arabidopsis thaliana (thale cress): SIP1, SIP2, DIN10
- Oryza sativa japonica (Japanese rice): OsJ_00538, 4340274, 4342703, 4345925, 9271916

Cross-references:
- GO: 0047274
- CAZy: GH36
